gamma-glutamyltransferase (Gamma-glutamyltranspeptidase, ggt, UniProt P18956)

Organism: Escherichia coli K-12
EC: 2.3.2.2; 3.4.19.13

Reactions catalysed
Taurine + (5-L-Glutamyl)-peptide => 5-L-Glutamyl-taurine + Peptide

Function
Involved in gamma-glutamyltransferase activity. (5-L-glutamyl)-peptide + an amino acid = peptide + 5-L-glutamyl amino acid.